microcystin-LF
Homo sapiens, Comparative Toxicogenomics Database, MeSH C524165

Interactions in context:
- ABCC2 protein results in increased export of microcystin-LF (PMID 31348918)
- microcystin-LF inhibits the reaction [ABCC2 protein results in increased transport of 5(6)-carboxy-2',7'-dichlorofluorescein] (PMID 31348918)
- SLCO1B1 protein results in increased susceptibility to microcystin-LF (PMID 20171238)
- SLCO1B3 protein results in increased susceptibility to microcystin-LF (PMID 20171238)
